Glutamate decarboxylase 2 (Pancreatic islets and brain, 65kDa) (gene GAD2, UniProt Q5VZ29, HMDBP08993, locus 10p11.23)

Organism: Homo sapiens
Type: enzyme
General function: Involved in carboxy-lyase activity
Domains: Pyridoxal_deC (PF00282)

Associated metabolites:
Pyridoxal 5'-phosphate

Gene Ontology:
Function: catalytic activity; pyridoxal phosphate binding; cofactor binding; binding; carboxy-lyase activity; carbon-carbon lyase activity; lyase activity
Process: metabolic process; oxoacid metabolic process; cellular metabolic process; organic acid metabolic process; carboxylic acid metabolic process